FLT4+KDR
Organism: Homo sapiens
Identifier: complex of P35916_P35968

Regulation collected from pathway and interaction resources:
- VEGFC (Vascular endothelial growth factor C) acts on FLT4+KDR [CellChatDB; PMID 16633338]
- VEGFD (Vascular endothelial growth factor D) acts on FLT4+KDR [CellChatDB; PMID 16633338]
- Signalling regulators without a cited paper, each activates FLT4+KDR: NRP1, NRP2 [CellChatDB-cofactors]

Intercellular roles and location: adhesion, cell adhesion, cell surface, ecm, extracellular, ligand, plasma membrane, plasma membrane transmembrane, receptor, secreted, transmembrane